CYP1B1 (cytochrome P450, family 1, subfamily B, polypeptide 1)
Signalling relations curated in SPIKE. Organism: Homo sapiens.

Upstream: MIR27B inhibits (-) CYP1B1. Western blot [Tsuchiya 2006, PMID 16982751]
Interacts with: SAE1 (IP) [PMID 17353931]